Curated chemical-gene interactions, Comparative Toxicogenomics Database
Organism: Mus musculus

Effects on cell and tissue processes:
- [the compound co-treated with Calcium] affects mitochondrial calcium ion homeostasis, in Liver, Mitochondria (PMID 17912452)

Compound: Atractyloside (MeSH D001278)
